NABP1 (Homo sapiens): relations recorded in Comparative Toxicogenomics Database
Pathway Commons computed the links between genes from records about chemicals. Many just mean that two genes share a chemical or a treatment in the cited papers.

NABP1 has its expression controlled by INS [PMID 28628672]; NOG [PMID 27188386].
NABP1 has its state changed by ABCC1 [PMID 12018890, 23052202, 26598702]; AQP9 [PMID 15336539, 16968895, 19100828, 23563754, 25953102, 26598702]; CSF3 [PMID 22940758, 26598702]; SLC2A1 [PMID 17064664, 26598702].
NABP1 is affected by (-)-demecolcine [PMID 23649840]; 17beta-estradiol [PMID 22574217]; 3-isobutyl-1-methyl-7H-xanthine [PMID 28628672]; 4,4'-sulfonyldiphenol [PMID 28628672]; Arsenic Trioxide [PMID 26598702]; CGP 52608 [PMID 28238834]; Delta(9)-tetrahydrocannabinol [PMID 29691375]; N(alpha)-methyl-L-tryptophan [PMID 31054353]; Resveratrol [PMID 17257620]; Silver [PMID 26014281]; Vincristine [PMID 23649840]; Zinc deficiency [PMID 18593933]; acetaldehyde [PMID 23416264]; acrolein [PMID 32699268]; acrylamide [PMID 32763439]; aflatoxin B1 [PMID 19770486, 20106945, 21632981, 27153756]; all-trans-retinoic acid [PMID 33167477]; alpha-pinene [PMID 32699268]; azathioprine [PMID 22623647]; benzo[a]pyrene [PMID 20064835, 20106945, 21632981, 21871943, 22316170, 32234424]; benzo[a]pyrene diol epoxide I [PMID 20382639]; bis(2-ethylhexyl) phthalate [PMID 31163220]; bisphenol A [PMID 28628672]; bortezomib [PMID 20977926]; cadmium atom [PMID 23369406].
NABP1 is affected by carbamazepine [PMID 25979313]; cisplatin [PMID 27594783]; cobalt dichloride [PMID 19320972]; copper(II) sulfate [PMID 19549813]; crocidolite asbestos [PMID 18687144]; cyclosporin A [PMID 20106945, 21632981, 25562108, 27989131]; dexamethasone [PMID 25047013, 28628672]; diallyl trisulfide [PMID 34995734]; dorsomorphin [PMID 27188386]; doxorubicin [PMID 29803840]; entinostat [PMID 27188386]; formaldehyde [PMID 20655997]; hydrogen peroxide [PMID 20044591]; indometacin [PMID 24737281, 28628672]; leflunomide [PMID 28988120]; menadione [PMID 20044591]; mercury dibromide [PMID 26272509, 27188386]; methylisothiazolinone [PMID 31629900]; methylmercury chloride [PMID 28001369]; nickel atom [PMID 24768652, 25583101]; ozone [PMID 32699268, 35430440]; p-chloromercuribenzoic acid [PMID 26272509, 27188386]; panobinostat [PMID 26272509, 27188386]; paracetamol [PMID 21420995, 22230336, 29067470, 33387578]; paraquat [PMID 23613995].
NABP1 is affected by perfluorooctane-1-sulfonic acid [PMID 27153767]; phenylmercury acetate [PMID 26272509, 27188386]; propanal [PMID 26079696]; protein kinase inhibitor [PMID 28003376]; quercetin [PMID 21632981]; silicon dioxide [PMID 25895662]; sodium arsenite [PMID 29301061, 32844245, 34032870]; sunitinib [PMID 31533062]; temozolomide [PMID 31758290]; testosterone [PMID 33359661]; trichostatin A [PMID 24935251, 26272509, 27188386]; tris(2-butoxyethyl) phosphate [PMID 29024780]; valproic acid [PMID 19101580, 23179753, 24383497, 24935251, 25979313, 26272509 and 3 more]; volatile organic compound [PMID 32699268]; vorinostat [PMID 26272509, 27188386].
NABP1 is in a complex with RORA.